Pathway figure: Maternal high salt diet and offspring ASD
Paper: Maternal elevated salt consumption and the development of autism spectrum disorder in the offspring. Kazi Farhana Afroz, et al. J Neuroinflammation. 2019;16:265. PMC6911292, F3
Candidate Homo sapiens genes, from OCR of the figure and alias matching: MAPK3, MAPK1, IL17RA, IL17A

Caption: Maternal high salt diet and offspring ASD. Chronic consumption of high salt causes microbial dysbiosis in the maternal gut (A), which can then result in maternal immune system dysregulation: (a) increased differentiation of Th-17 cells and concomitant increased IL-17, (b) increased M1 macrophage activation with related cytokines and chemokines release, and (c) decreased Treg cell differentiation and regulatory M2 macrophage activation. The altered maternal gut microbiota and increased IL-17 travel via placental circulation to the fetus (B). In the fetal intestine, the gut microbiota and increasing IL-17 serum levels could cause a similar immune dysregulation as in the maternal side. When circulating IL-17 reaches the fetal brain and causes the activation of IL-17 receptor A (IL-17RA), several mechanisms can be triggered: (1) IL-17 could hamper the development of the fetal blood brain barrier (BBB), (2) reduction of the proliferation of neuronal stem cells (NSC) which in turn decreases neuro and gliogenesis, (3) dysregulation of the Act1 signaling pathway which alters the expression of ERK protein, and (4) IL-17 can also over-activate microglia. The described changes contribute to the ASD-like phenotype observed after birth (C)
